GDP-alpha-D-glucose biosynthesis (MetaCyc pathway; reactions matched in BKMS-react)

- phosphoglucosamine mutase (EC 5.4.2.10) [Escherichia coli K-12 glmM; Bacillus subtilis subsp. subtilis str. 168 glmM]; phosphoglucomutase (alpha-D-glucose-1,6-bisphosphate-dependent) (EC 5.4.2.2) [Homo sapiens PGM1, PGM2; Mus musculus Pgm1, Pgm2; Saccharomyces cerevisiae S288C PGM1, PGM2; Escherichia coli K-12 pgm; Arabidopsis thaliana At1g23190, At1g70730, PGMP; Bacillus subtilis subsp. subtilis str. 168 pgcA]; phosphoacetylglucosamine mutase (EC 5.4.2.3) [Homo sapiens PGM3; Mus musculus Pgm3; Saccharomyces cerevisiae S288C PCM1; Arabidopsis thaliana DRT101]; phosphoglucomutase (glucose-cofactor) (EC 5.4.2.5); phosphomannomutase (EC 5.4.2.8) [Homo sapiens PMM1, PMM2; Mus musculus Pmm1, Pmm2; Saccharomyces cerevisiae S288C SEC53; Escherichia coli K-12 manB; Arabidopsis thaliana PMM]: alpha-D-glucose 1-phosphate = D-glucose 6-phosphate
   note: natural substrates
   ids: KEGG R08639; MetaCyc PHOSPHOGLUCMUT-RXN,RXN-16999; SABIO-RK 12817,7674; BRENDA BR18,BS1162
- mannose-1-phosphate guanylyltransferase (EC 2.7.7.13) [Homo sapiens GMPPB; Mus musculus Gmppb; Saccharomyces cerevisiae S288C PSA1; Escherichia coli K-12 manC; Arabidopsis thaliana CYT1, At3g55590, At4g30570]; glucose-1-phosphate thymidylyltransferase (EC 2.7.7.24) [Escherichia coli K-12 rfbA, rffH; Bacillus subtilis subsp. subtilis str. 168 rmlA]; nucleoside-triphosphate-aldose-1-phosphate nucleotidyltransferase (EC 2.7.7.28); fucose-1-phosphate guanylyltransferase (EC 2.7.7.30) [Homo sapiens FPGT; Mus musculus Fpgt; Arabidopsis thaliana FKGP]; glucose-1-phosphate guanylyltransferase (EC 2.7.7.34); D-glycero-alpha-D-manno-heptose 1-phosphate guanylyltransferase (EC 2.7.7.71); UTP-glucose-1-phosphate uridylyltransferase (EC 2.7.7.9) [Homo sapiens UGP2; Mus musculus Ugp2; Saccharomyces cerevisiae S288C UGP1, YHL012W; Escherichia coli K-12 galF, galU; Arabidopsis thaliana GLCNAC1PUT2, UGP1, UGP2, UGP3; Bacillus subtilis subsp. subtilis str. 168 gtaB, yngB, ytdA]: GTP + alpha-D-glucose 1-phosphate = diphosphate + GDP-glucose
   note: natural substrates
   ids: KEGG R00954; MetaCyc 2.7.7.34-RXN; SABIO-RK 1267; BRENDA BR47880,BS358355
- glucokinase (EC 2.7.1.2) [Saccharomyces cerevisiae S288C EMI2, GLK1; Escherichia coli K-12 glk; Bacillus subtilis subsp. subtilis str. 168 glcK]; fructokinase (EC 2.7.1.4) [Escherichia coli K-12 mak; Arabidopsis thaliana At2g31390, At1g06030, At1g06020, At3g59480, At4g10260, At1g66430, At5g51830, At1g50390; Bacillus subtilis subsp. subtilis str. 168 gmuE]; allose kinase (EC 2.7.1.55) [Escherichia coli K-12 alsK]; N-acetylglucosamine kinase (EC 2.7.1.59) [Homo sapiens NAGK; Mus musculus Nagk; Saccharomyces cerevisiae S288C NGK1; Escherichia coli K-12 nagK]; N-acylmannosamine kinase (EC 2.7.1.60) [Homo sapiens GNE, NAGK; Mus musculus Gne, Nagk; Escherichia coli K-12 nanK]; glucose-6-phosphatase (EC 3.1.3.9) [Homo sapiens G6PC1, G6PC2, G6PC3; Mus musculus G6pc1, G6pc2, G6pc3]; hexokinase (EC 2.7.1.1) [Homo sapiens HKDC1, HK1, HK2, HK3, GCK; Mus musculus Hkdc1, Hk1, Hk2, Hk3, Gck; Saccharomyces cerevisiae S288C HXK1, HXK2; Arabidopsis thaliana HXK1, HXK2, HXK3, At3g20040, At1g47840, At4g37840]: ATP + alpha-D-glucose = ADP + D-glucose 6-phosphate
   note: natural substrates
   ids: KEGG R00299; MetaCyc GLUCOKIN-RXN; SABIO-RK 6915,793,9175; BRENDA BR47759,BS452237
Gene names in square brackets are Swiss-Prot proteins with that EC number.